Published model iRS1563: Carbon fixation in photosynthetic organisms
Organism: Zea mays
6 reactions and 14 genes.
The model file names no subsystems; reactions are grouped by the subsystem or pathway that their identifiers have in BiGG, VMH, KEGG or MetaCyc, so a group may be only a fragment of its pathway.

reaction | equation | compartment | EC | gene rule | PMID
R00761_c: D-fructose-6-phosphate D-erythrose-4-phosphate-lyase (adding phosphate; acetyl-phosphate-forming) | Orthophosphate + D-Fructose 6-phosphate → H2O + Acetyl phosphate + D-Erythrose 4-phosphate | cytoplasm | - | GRMZM2G454425 | -
R01067_p: D-Fructose 6-phosphate:D-glyceraldehyde-3-phosphate glycolaldehyde transferase | D-Fructose 6-phosphate + D-Glyceraldehyde 3-phosphate → D-Xylulose 5-phosphate + D-Erythrose 4-phosphate | plastid | - | LOC100285661 or LOC100285661 or LOC100382424 or LOC100282107 or LOC100382424 or LOC103652794 | -
R01829_p: Sedoheptulose 1,7-bisphosphate D-glyceraldehyde-3-phosphate-lyase | Glycerone phosphate + D-Erythrose 4-phosphate → Sedoheptulose 1,7-bisphosphate | plastid | - | - | -
R01845_p: Sedoheptulose 1,7-bisphosphate 1-phosphohydrolase | H2O + Sedoheptulose 1,7-bisphosphate → Orthophosphate + Sedoheptulose 7-phosphate | plastid | - | GRMZM2G109472 | -
R01523_p: ATP:D-ribulose-5-phosphate 1-phosphotransferase | ATP + D-Ribulose 5-phosphate → ADP + 2 H+ + D-Ribulose 1,5-bisphosphate | plastid | - | LOC542540 or LOC542540 or LOC542540 | -
R00024_p: 3-phospho-D-glycerate carboxy-lyase (dimerizing; D-ribulose-1,5-bisphosphate-forming) | H2O + CO2 + D-Ribulose 1,5-bisphosphate → 2 3-Phospho-D-glycerate | plastid | - | ((LOC100272834 and LOC732791 and LOC100282233) or LOC100284103 or LOC542483) or (AC197705.4_FG001 and AC197705.4_FG001 and AC197705.4_FG001 and LOC103634444) | -